Organism: Salmonella paratyphi B (strain ATCC BAA-1250 / SPB7)

Sub-pathway: pyruvate and succinate semialdehyde from 4-hydroxyphenylacetate
Step 7 of 7: 4-hydroxy-2-oxo-heptane-1,7-dioate aldolase, gene hpcH (SPAB_02446), UniProt A9N6T0, EC 4.1.2.52
  4-hydroxy-2-oxoheptanedioate = succinate semialdehyde + pyruvate [RHEA:25788]
  Cofactors: a divalent metal cation
  Evidence for the pathway: by sequence model

Pathway: 4-hydroxyphenylacetate degradation (aromatic compound metabolism) in Salmonella paratyphi B (strain ATCC BAA-1250 / SPB7).
